# OCLN
Organism: Homo sapiens
Protein name: Occludin

Ligands in cell-cell communication lists:
CGN (Cingulin): listed by CellTalkDB, EMBRACE (via LIANA), LIANA consensus, LRdb, OmniPath ligrecextra, Ramilowski 2015, iTALK; putative; PMID 32196115
OCLN (Occludin): listed by CellChatDB v2, NicheNet v1, NicheNet v2; OCLN signalling; cell-cell contact; KEGG: hsa04514
DLK1 (Protein delta homolog 1): listed by NicheNet v1; predicted